# L-2,4-diaminobutyric acid
Organism: Homo sapiens

Receptors in cell-cell communication lists:
1. AXL (Tyrosine-protein kinase receptor UFO): listed by MetaLinksDB; metabolite binding; score 428
2. CSF1R (Macrophage colony-stimulating factor 1 receptor): listed by MetaLinksDB; metabolite binding; score 529
3. EPHA1 (Ephrin type-A receptor 1): listed by MetaLinksDB; metabolite binding; score 428
4. EPHA10 (Ephrin type-A receptor 10): listed by MetaLinksDB; metabolite binding; score 428
5. EPHA2 (Ephrin type-A receptor 2): listed by MetaLinksDB; metabolite binding; score 428
6. EPHA3 (Ephrin type-A receptor 3): listed by MetaLinksDB; metabolite binding; score 428
7. EPHA4 (Ephrin type-A receptor 4): listed by MetaLinksDB; metabolite binding; score 428
8. EPHA5 (Ephrin type-A receptor 5): listed by MetaLinksDB; metabolite binding; score 428
9. EPHA7 (Ephrin type-A receptor 7): listed by MetaLinksDB; metabolite binding; score 428
10. EPHA8 (Ephrin type-A receptor 8): listed by MetaLinksDB; metabolite binding; score 428
11. EPHB1 (Ephrin type-B receptor 1): listed by MetaLinksDB; metabolite binding; score 428
12. EPHB2 (Ephrin type-B receptor 2): listed by MetaLinksDB; metabolite binding; score 428
13. EPHB3 (Ephrin type-B receptor 3): listed by MetaLinksDB; metabolite binding; score 428
14. EPHB4 (Ephrin type-B receptor 4): listed by MetaLinksDB; metabolite binding; score 428
15. FGFR2 (Fibroblast growth factor receptor 2): listed by MetaLinksDB; metabolite binding; score 428
16. FGFR3 (Fibroblast growth factor receptor 3): listed by MetaLinksDB; metabolite binding; score 428
17. FGFR4 (Fibroblast growth factor receptor 4): listed by MetaLinksDB; metabolite binding; score 428
18. FLT1 (Vascular endothelial growth factor receptor 1): listed by MetaLinksDB; metabolite binding; score 428
19. FLT3 (Receptor-type tyrosine-protein kinase FLT3): listed by MetaLinksDB; metabolite binding; score 664
20. FLT4 (Vascular endothelial growth factor receptor 3): listed by MetaLinksDB; metabolite binding; score 428
21. INSR (Insulin receptor): listed by MetaLinksDB; metabolite binding; score 428
22. INSRR (Insulin receptor-related protein): listed by MetaLinksDB; metabolite binding; score 428
23. KDR (Vascular endothelial growth factor receptor 2): listed by MetaLinksDB; metabolite binding; score 428
24. KIT (Mast/stem cell growth factor receptor Kit): listed by MetaLinksDB; metabolite binding; score 428
25. MERTK (Tyrosine-protein kinase Mer): listed by MetaLinksDB; metabolite binding; score 428
26. MET (Hepatocyte growth factor receptor): listed by MetaLinksDB; metabolite binding; score 428
27. MUSK (Muscle, skeletal receptor tyrosine-protein kinase): listed by MetaLinksDB; metabolite binding; score 428
28. PDGFRA (Platelet-derived growth factor receptor alpha): listed by MetaLinksDB; metabolite binding; score 428
29. PDGFRB (Platelet-derived growth factor receptor beta): listed by MetaLinksDB; metabolite binding; score 428
30. PTK7 (Inactive tyrosine-protein kinase 7): listed by MetaLinksDB; metabolite binding; score 428
31. RET (Proto-oncogene tyrosine-protein kinase receptor Ret): listed by MetaLinksDB; metabolite binding; score 428
32. ROR1 (Inactive tyrosine-protein kinase transmembrane receptor ROR1): listed by MetaLinksDB; metabolite binding; score 428
33. STYK1 (Tyrosine-protein kinase STYK1): listed by MetaLinksDB; metabolite binding; score 428
34. TEK (Angiopoietin-1 receptor): listed by MetaLinksDB; metabolite binding; score 428
35. TIE1 (Tyrosine-protein kinase receptor Tie-1): listed by MetaLinksDB; metabolite binding; score 428
36. TYRO3 (Tyrosine-protein kinase receptor TYRO3): listed by MetaLinksDB; metabolite binding; score 428